Automatic matches of the figure's words to Homo sapiens gene names (unchecked): CDK4, CDK6, CASP3

Caption: pRB/E2F pathway dysregulation leading to unrestricted CASP3 gene transcription. The pRb/E2F pathway regulation of transcription and cell cycle progression. (A) The transcriptional activity of E2F is inhibited through binding with pRb with further regulation of the pathway via pl6INK4a. (D) In the presence of growth signals, cells turn on E2F transcription via CDK4/6 activation, resulting in phosphorylation of pRB and E2F translocation to the nucleus, turning on transcription of target genes (i.e., CASP3). (C) In cancer cells, the loss of pl6INK4a, pRb, or overexpression of CDK4/6 lead to relief of E2F inhibition, resulting in unregulated transcription. For a comprehensive review of this pathway in cancer, see and .
Paper: Procaspase-3 Overexpression in Cancer: A Paradoxical Observation with Therapeutic Potential. Matthew W. Boudreau, et al. ACS Chem Biol. ;14(11):2335-2348. PMC6858495, F3
Pathway figure: pRB/E2F pathway dysregulation leading to unrestricted CASP3 gene transcription
